Type: protein
Organism: Homo sapiens

Curated causal relations that act on it:
- PRKCB (Protein kinase C beta type) down-regulates [this protein] by phosphorylation at Ser1203 (LHSVSSKsFRDFLLE), Ser1200 (ASSLHSVsSKSFRDF).
  Evidence (PMID 21482705; Homo sapiens, B-lymphocyte): We found that [this protein]_ is phosphorylated at serines 87 and 90 by pkc on bcr engagement;this phosphorylation causes the dissociation of the btk:[this protein]_ complex and allows btk to translocate to the plasma membrane.

Regulated entity: IBTK
Identifier: Q9P2D0
Protein name: Inhibitor of Bruton tyrosine kinase